Dupeux2011_ABAreceptor_Monomer (BioModels MODEL1202030001)

Publication: PMID 21847091

This model is from the article:
A thermodynamic switch modulates abscisic acid receptor sensitivit y.
Dupeux F, Santiago J, Betz K, Twycross J, Park SY, Rodriguez L, Gonzalez- Guzman M, Jensen MR, Krasnogor N, Blackledge M, Holdsworth M, Cutler SR, Rodrigue z PL, Márquez JA EMBO J. [2011 Oct; Volume: 30 (Issue: 20 )] Page info: 4171-84 21847091 ,
Abstract:
Abscisic acid (ABA) is a key hormone regulating plant growth, development and the response to biotic and abiotic stress. ABA binding to pyrabactin resistance (PYR )/PYR1-like (PYL)/Regulatory Component of Abscisic acid Receptor (RCAR) intracell ular receptors promotes the formation of stable complexes with certain protein ph osphatases type 2C (PP2Cs), leading to the activation of ABA signalling. The PYR/ PYL/RCAR family contains 14 genes in Arabidopsis and is currently the largest pla nt hormone receptor family known; however, it is unclear what functional differen tiation exists among receptors. Here, we identify two distinct classes of recepto rs, dimeric and monomeric, with different intrinsic affinities for ABA and whose differential properties are determined by the oligomeric state of their apo forms . Moreover, we find a residue in PYR1, H60, that is variable between family membe rs and plays a key role in determining oligomeric state. In silico modelling of t he ABA activation pathway reveals that monomeric receptors have a competitive adv antage for binding to ABA and PP2Cs. This work illustrates how receptor oligomeri zation can modulate hormonal responses and more generally, the sensitivity of a l igand-dependent signalling system.

Compartments: c0_0 (size 1)

Species
- H: symbol s0_0; initial 0
- H.H.R.R: symbol s0_1; initial 0
- H.R: symbol s0_2; initial 0
- H.R.R: symbol s0_3; initial 0
- P: symbol s0_4; initial 0
- P.H.R: symbol s0_5; initial 0
- R: symbol s0_6; initial 60221
- R.R: symbol s0_7; initial 0

Reactions
1. re0_0_0: R + R => R.R
   rate = k1 * s0_6 * (s0_6 - 1) * 0.5
   with k1 = 3.32108e-05 second^-1
2. re0_0_1: R.R => R + R
   rate = k1 * s0_7
   with k1 = 0.001 second^-1
3. re0_0_2: R + H => H.R
   rate = k1 * s0_6 * s0_0
   with k1 = 1.66054e-05 second^-1
4. re0_0_3: H.R => R + H
   rate = k1 * s0_2
   with k1 = 1.5 second^-1
5. re0_0_4: H + R.R => H.R.R
   rate = k1 * s0_0 * s0_7
   with k1 = 1.66054e-05 second^-1
6. re0_0_5: H.R.R => R.R + H
   rate = k1 * s0_3
   with k1 = 60 second^-1
7. re0_0_6: H + H.R.R => H.H.R.R
   rate = k1 * s0_0 * s0_3
   with k1 = 1.66054e-05 second^-1
8. re0_0_7: H.H.R.R => H + H.R.R
   rate = k1 * s0_1
   with k1 = 60 second^-1
9. re0_0_8: H.R + H.R => H.H.R.R
   rate = k1 * s0_2 * (s0_2 - 1) * 0.5
   with k1 = 1.66054e-05 second^-1
10. re0_0_9: H.H.R.R => H.R + H.R
   rate = k1 * s0_1
   with k1 = 100 second^-1
11. re0_0_10: H.R + P => P.H.R
   rate = k1 * s0_2 * s0_4
   with k1 = 0 second^-1
12. re0_0_11: P.H.R => P + H.R
   rate = k1 * s0_5
   with k1 = 0 second^-1